UDP-N-acetyl-alpha-D-glucosamine biosynthesis in Mycobacterium leprae (strain TN)

Class: Nucleotide-sugar biosynthesis

Sub-pathway: N-acetyl-alpha-D-glucosamine 1-phosphate from alpha-D-glucosamine 6-phosphate (route II)
Step 2 of 2: Bifunctional protein GlmU, gene glmU (ML0249), UniProt Q9CD44, EC 2.7.7.23, 2.3.1.157
  alpha-D-glucosamine 1-phosphate + acetyl-CoA = N-acetyl-alpha-D-glucosamine 1-phosphate + CoA + H(+) [RHEA:13725]
  N-acetyl-alpha-D-glucosamine 1-phosphate + UTP + H(+) = UDP-N-acetyl-alpha-D-glucosamine + diphosphate [RHEA:13509]
  Cofactors: Mg(2+)
  Location: Cytoplasm
  Evidence for the pathway: by sequence model

Sub-pathway: UDP-N-acetyl-alpha-D-glucosamine from N-acetyl-alpha-D-glucosamine 1-phosphate
Step 1 of 1: Bifunctional protein GlmU, gene glmU (ML0249), UniProt Q9CD44, EC 2.7.7.23, 2.3.1.157
  alpha-D-glucosamine 1-phosphate + acetyl-CoA = N-acetyl-alpha-D-glucosamine 1-phosphate + CoA + H(+) [RHEA:13725]
  N-acetyl-alpha-D-glucosamine 1-phosphate + UTP + H(+) = UDP-N-acetyl-alpha-D-glucosamine + diphosphate [RHEA:13509]
  Cofactors: Mg(2+)
  Location: Cytoplasm
  Evidence for the pathway: by sequence model
